Reaction: oviedomycin [side 1] + H(+) [side 2] + ADP [side 2] + phosphate [side 2] = oviedomycin [side 2] + ATP [side 2] + H2O [side 2]
Mass and charge balanced. Transport between compartments.
Compounds:
- oviedomycin (MNXM1370723; seedM:cpd23653), C19H7O7, charge -3, SMILES CC1=C([O-])C(=O)C2=C3C(=O)C4=CC=CC([O-])=C4C([O-])=C3C(=O)C=C2C1=O
- H(+) (MNXM1; mnx:PROTON), H, charge 1, SMILES [H+]
- ADP (MNXM40333; chebi:456216), C10H12N5O10P2, charge -3, SMILES NC1=NC=NC2=C1N=CN2[C@@H]1O[C@H](COP(=O)([O-])OP(=O)([O-])[O-])[C@@H](O)[C@H]1O
- phosphate (MNXM9; chebi:43474), HO4P, charge -2, SMILES [H]OP(=O)([O-])[O-]
- ATP (MNXM3; chebi:30616), C10H12N5O13P3, charge -4, SMILES NC1=NC=NC2=C1N=CN2[C@@H]1O[C@H](COP(=O)([O-])OP(=O)([O-])OP(=O)([O-])[O-])[C@@H](O)[C@H]1O
- H2O (WATER; mnx:WATER), H2O, charge 0, SMILES [H]O[H]

The same reaction in each source database:
- ModelSEED: H2O [inside] + ATP [inside] + oviedomycin [inside] = ADP [inside] + Phosphate [inside] + H+ [inside] + oviedomycin [outside]

Names: xenobiotic-transporting ATPase; 3.6.3.44-RXN.ce.metaexp.CPD-12942_CPD-12942; ATP phosphohydrolase (steroid-exporting); ATP phosphohydrolase (xenobiotic-exporting); MDR protein; P-glycoprotein; PDR protein; multidrug-resistance protein; pleiotropic-drug-resistance protein; steroid-transporting ATPase
EC numbers: 3.6.3.44 (Transferred entry: 7.6.2.2)
Source identifiers: ModelSEED rxn18719
MetaNetX MNXR175022
